Complex: bZIP transcription factor complex, ATF2-BACH1
Organism: Homo sapiens
Complex Portal accession: CPX-6412
Also called: BACH1-ATF2 transcription factor complex
Assembly: Heterodimer

Transcription factor complex which binds to a specific DNA consensus sequence to regulate transcription. The DNA recognition sequence depends on the composition of the bZIP dimer with the complex either binding to the preferred region of one of the partners or to a novel bZIP cognate site.

Properties: Dimerization is mediated by the basic leucine-zipper (bZIP) 60-80 amino acid domain, consisting of a highly conserved DNA binding basic region and a more diversified leucine zipper dimerization region. The latter domain adopts an alpha helical structure where leucine, or leucine-like, side chains line up on the same side of the helix and interact with the alpha helix of the leucine zipper of the other family member to enable dimer formation. DNA binding specificity appears to be linked to low-affinity binding sites which guide transcription factors to their cognate target sites.

Gene Ontology: regulation of transcription by RNA polymerase II (GO:0006357); nucleus (GO:0005634); RNA polymerase II transcription regulatory region sequence-specific DNA binding (GO:0000977); DNA-binding transcription factor activity, RNA polymerase II-specific (GO:0000981); RNA polymerase II transcription regulator complex (GO:0090575)

Components:
BACH1 (Transcription regulator protein BACH1, UniProt O14867), 1 copy
ATF2 (Cyclic AMP-dependent transcription factor ATF-2, UniProt P15336), 1 copy

Evidence: physical interaction evidence used in manual assertion (ECO:0000353); intact:EBI-10890544
References: PMID 20102225, PMID 31799611, PMID 28186491, PMID 23661758